Organism: Geobacter metallireducens (strain ATCC 53774 / DSM 7210 / GS-15)

Sub-pathway: AMP from IMP
Step 1 of 2: Adenylosuccinate synthetase, gene purA (Gmet_3260), UniProt Q39QK1, EC 6.3.4.4
  IMP + L-aspartate + GTP = N(6)-(1,2-dicarboxyethyl)-AMP + GDP + phosphate + 2 H(+) [RHEA:15753]
  Cofactors: Mg(2+)
  Location: Cytoplasm
  Evidence for the pathway: by sequence model

Pathway: AMP biosynthesis via de novo pathway (purine metabolism) in Geobacter metallireducens (strain ATCC 53774 / DSM 7210 / GS-15).
